# pseudouridine synthase (rluD, PA4544); also called yfiI

Organism: Pseudomonas aeruginosa PAO1
Location: Cytoplasmic
General function: RNA metabolic process, RNA modification, pseudouridine synthesis
Specific function: RNA binding, pseudouridine synthase activity

## Gene Ontology
Function: RNA binding; pseudouridine synthase activity
Process: RNA metabolic process; RNA modification; pseudouridine synthesis